Model of the proposed role of cytochrome b reduction and specific mitophagy factors in the control of a general autophagic cellular response induced by mitochondrial dysfunction
Increased levels of reduced cytochrome b and mitophagy components are required to trigger nonspecific autophagy following induced mitochondrial dysfunction. Maika Deffieu, et al. J Cell Sci. 2013 Jan 15;126(2):415-426. PMC4074285, F10

Model of the proposed role of cytochrome b reduction and specific mitophagy factors in the control of a general autophagic cellular response induced by mitochondrial dysfunction. Under strict respiratory conditions the treatment of yeast with a non-lethal concentration of certain inhibitors such as antimycin A and KCN leads to mitochondrial damage, which in turn induces nonspecific autophagy, though not mitophagy. In this setting, the induction of autophagy has two requirements. First, cytochrome b, a component of the respiratory chain, must be reduced to a sufficient degree. The use of other treatments, which only cause very slight reduction of cytochrome b (myxothiazol) or have no influence on reduction of cytochromne b (the combination of antimycin A or KCN, respectively, with hydrogen peroxide, CCCP or oligomycin) did not trigger autophagy. The second requirement for autophagy induction is that of some proteins involved in mitophagy: a key mitophagy component, the mitochondrial outer membrane protein, Atg32, which acts as a mitochondrial receptor; an adapter protein, Atg11, which directs receptor-bound cargo to the assembly site for packaging into vesicles followed by delivery into vacuoles; and Bck1 kinase, part of MAPK-signaling pathways required for regulation of mitophagy through phosphorylation of the Atg32 protein. As a result, low or no autophagic activity was measured in strains deficient for genes that encode these proteins. We assume that the level of reduced cytochrome b could be just the first sign in the pathway leading to the induction of autophagy. There must be some molecules, mitochondrial, cytosolic, or both, which capture the signal and route it towards the three identified proteins. We also cannot neglect the possibility that the signal is transmitted simultaneously and directly to components controlling the nonspecific autophagic response in the cell.
